# ribosomal RNA-processing protein 17
KEGG ortholog K14851
Symbol: RRP17, NOL12

[Functional classification]
- KEGG Orthology (KO) > Brite Hierarchies > Protein families: genetic information processing > Ribosome biogenesis
- Ribosome biogenesis > Eukaryotic type > Pre-60S particles > Other pre-60S particles

[Genes in model organisms]
- Homo sapiens (human): NOL12
- Mus musculus (house mouse): Nol12
- Drosophila melanogaster (fruit fly): vito
- Saccharomyces cerevisiae (budding yeast): RRP17
- Arabidopsis thaliana (thale cress): AT1G11240
- Rattus norvegicus (rat): Nol12
- Danio rerio (zebrafish): nol12
- Schizosaccharomyces pombe (fission yeast): rrp17
- Oryza sativa japonica (Japanese rice): 4332857

[References]
- Oeffinger M et al. Rrp17p is a eukaryotic exonuclease required for 5' end processing of Pre-60S ribosomal RNA. Mol Cell 36:768-81 (2009) PMID:20005841
- Suzuki S et al. Molecular cloning and characterization of Nop25, a novel nucleolar RNA binding protein, highly conserved in vertebrate species. Exp Cell Res 312:1031-41 (2006) PMID:16430885
